Organism: Erwinia carotovora subsp. atroseptica SCRI1043
Source: RegPrecise 3
Regulator type: RNA regulatory element
Size: 5 genes in 1 operons
Method: comparative genomics reconstruction; positions are relative to the first gene's start codon

Regulated operons:
Operon moaA-moaB-moaC-moaD-moaE
  Element: GATGAGAATCAAACT... at -137 (score 84.2)
  moaA (ECA2817): Molybdenum cofactor biosynthesis protein MoaA
  moaB (ECA2816): Molybdenum cofactor biosynthesis protein MoaB
  moaC (ECA2815): Molybdenum cofactor biosynthesis protein MoaC
  moaD (ECA2814): Molybdopterin synthase small subunit
  moaE (ECA2813): Molybdopterin synthase catalytic subunit

Regulon: MOCO_RNA_motif regulon
Biological process: Molybdopterin biosynthesis
Effector: Molybdenum
Regulator family: RF01055
Regulog: MOCO_RNA_motif - Enterobacteriales
